Organism: Clostridium novyi (strain NT)

Sub-pathway: biotin from 7,8-diaminononanoate
Step 1 of 2: ATP-dependent dethiobiotin synthetase BioD, gene bioD (NT01CX_1468), UniProt A0PYU7, EC 6.3.3.3
  (7R,8S)-7,8-diammoniononanoate + CO2 + ATP = (4R,5S)-dethiobiotin + ADP + phosphate + 3 H(+) [RHEA:15805]
  Cofactors: Mg(2+)
  Location: Cytoplasm
  Function: Catalyzes a mechanistically unusual reaction, the ATP-dependent insertion of CO2 between the N7 and N8 nitrogen atoms of 7,8-diaminopelargonic acid (DAPA, also called 7,8-diammoniononanoate) to form a ureido ring.
  Evidence for the pathway: by sequence model
Step 2 of 2: Biotin synthase, gene bioB (NT01CX_1470), UniProt A0PYU9, EC 2.8.1.6
  (4R,5S)-dethiobiotin + (sulfur carrier)-SH + 2 reduced [2Fe-2S]-[ferredoxin] + 2 S-adenosyl-L-methionine = (sulfur carrier)-H + biotin + 2 5'-deoxyadenosine + 2 L-methionine + 2 oxidized [2Fe-2S]-[ferredoxin] [RHEA:22060]
  Cofactors: [4Fe-4S] cluster, [2Fe-2S] cluster
  Evidence for the pathway: by sequence model

Pathway: biotin biosynthesis (cofactor biosynthesis) in Clostridium novyi (strain NT).
